L-methionine biosynthesis via de novo pathway in Halalkalibacterium halodurans (strain ATCC BAA-125 / DSM 18197 / FERM 7344 / JCM 9153 / C-125) (Bacillus halodurans)

Class: Amino-acid biosynthesis

Sub-pathway: L-methionine from L-homocysteine (MetE route)
Step 1 of 1: 5-methyltetrahydropteroyltriglutamate--homocysteine methyltransferase, gene metE (BH0438), UniProt Q9KFP1, EC 2.1.1.14
  5-methyltetrahydropteroyltri-L-glutamate + L-homocysteine = tetrahydropteroyltri-L-glutamate + L-methionine [RHEA:21196]
  Cofactors: Zn(2+)
  Evidence for the pathway: by sequence model

Sub-pathway: O-acetyl-L-homoserine from L-homoserine
Step 1 of 1: Homoserine O-acetyltransferase, gene metAA (BH2280), UniProt Q9KAK7, EC 2.3.1.31
  L-homoserine + acetyl-CoA = O-acetyl-L-homoserine + CoA [RHEA:13701]
  Location: Cytoplasm
  Function: Transfers an acetyl group from acetyl-CoA to L-homoserine, forming acetyl-L-homoserine.
  Evidence for the pathway: by sequence model
